EC 3.4.24.30: coccolysin (BRENDA)
Reaction: Preferential cleavage: -/-Leu, -/-Phe, -/-Tyr, -/-Ala
Class: Hydrolases > Acting on peptide bonds (peptidases) > Metalloendopeptidases
Synonyms: CEP, EC 3.4.24.4, Streptococcus thermophilus intracellular proteinase, EM 19000, cell wall-anchored proteinase, PrtS, cell envelope protein, streptococcal gelatinase, metalloendopeptidase II, microbial proteinase

Protein in Enterococcus faecalis: studied in [Smith 1980]; var. liquefaciens, strain OG1-10 [Mäkinen 1989]; var. liquefaciens, straom OG1-10 [Makinen 2004]
Substrates and products in Enterococcus faecalis: Bovine fibrinogen + H2O -> ? (B-chain and to a lesser extent A-chain) [Smith 1980]; No substrates are N-3-(2-furyl)acryloyl-Gly-Gly-Gly, N-3-(2-furyl)acryloyl-Gly-L-Leu or N-3-(2-furyl)acryloyl-Gly-L-Ala [Smith 1980]; neutral metalloendopeptidase, no aminopeptidase or esterase activity [Smith 1980]; N-3-(2-Furyl)acryloyl tripeptides derivatives + H2O -> ? (chromogenic substrates, e.g. -L-Ala-L-Ala-L-Ala, -Gly-L-Phe-L-Phe, -L-Phe-L-Phe-L-Phe, -Gly-L-Leu-L-Tyr, -Gly-L-Met-L-Leu, -L-Leu-L-Leu-L-Leu) [Smith 1980]; N-3-(2-Furyl)acryloyl-Gly-L-Leu amide + H2O -> ? [Smith 1980]; N-3-(2-Furyl)acryloyl-Gly-L-Phe + H2O -> ? (chromogenic substrate) [Smith 1980]; Ala-Leu-Ile-Leu-Thr-Leu-Val-Ser + H2O -> Ala-Leu-Ile-Leu-Thr + Leu-Val-Ser (i.e. iPDI, competitive inhibitor of Streptococcus faecalis sex pheromones) [Mäkinen 1989]; angiotensin I + H2O -> Asp-Arg-Val-Tyr + Ile-His-Pro + Phe-His-Leu (i.e. Asp-Arg-Val-Tyr-Ile-His-Pro-Phe-His-Leu) [Mäkinen 1989]; angiotensin II + H2O -> Asp-Arg-Val-Tyr + Ile-His-Pro-Phe (i.e. Asp-Arg-Val-Tyr-Ile-His-Pro-Phe) [Mäkinen 1989]; Azoalbumin + H2O -> ? (bovine albumin, fraction V) [Mäkinen 1989]; azocasein + H2O -> ? [Mäkinen 1989]; Azocoll + H2O -> ? (general protease substrate) [Mäkinen 1989]; beta-Lipotropin -> ? (cleavage site: Gly63-Phe64, poor substrate) [Mäkinen 1989]; Bovine casein-yellow + H2O -> ? [Mäkinen 1989]; Bovine fibrinogen + H2O -> ? (plasminogen-free or fraction I) [Mäkinen 1989]; Bovine hemoglobin + H2O -> ? [Mäkinen 1989]; Bovine pancreas insulin + H2O -> ? (poor substrate) [Mäkinen 1989]; bradykinin + H2O -> ? [Mäkinen 1989, Makinen 2004]; Cholecystokinin + H2O -> ? (cleavage site: Gly29-Trp30) [Mäkinen 1989]; Collagen + H2O -> ? (high or low viscose polypetides from collagen) [Mäkinen 1989]; Gelatin + H2O -> ? [Mäkinen 1989, Makinen 2004]; Glucagon + H2O -> ? (cleavage site: Trp25-Leu26) [Mäkinen 1989]; Insulin A-chain + H2O -> Fragments of insulin A-chain (cleavage at Gln15-Leu16 and Tyr14-Gln15, to a much lesser extent than B-chain; product: peptides (Gln1-Gln15) and (Leu16-Asn21), another product formed: peptide (Gln1-Trp14)) [Mäkinen 1989]; Insulin B-chain + H2O -> ? (oxidized, best substrate, preferred cleavage at Phe24-Phe25, followed by His5-Leu6, after prolonged incubation: Ala14-Leu15 and His10-Leu11) [Mäkinen 1989]; Leu-Phe-Ser-Leu-Val-Leu-Ala-Gly + H2O -> Leu-Phe-Ser + Leu-Val-Leu-Ala-Gly (i.e. cADI, Streptococcus faecalis sex pheromone, poor substrate) [Mäkinen 1989]
Substrates and products in Enterococcus faecalis: Leu-Phe-Val-Val-Thr-Leu-Val-Gly + H2O -> Leu-Phe-Val-Val-Thr + Leu-Val-Gly (i.e. iADI, competitive inhibitor of Streptococcus faecalis sex pheromones) [Mäkinen 1989]; Leucine-enkephalin + H2O -> ? (cleavage site: Gly3-Phe4, poor substrate) [Mäkinen 1989]; Lys-bradykinin + H2O -> ? [Mäkinen 1989]; strict specificity for hydrophobic amino acid at position P1', exhibits endopeptidase and thermolysin-like specificity [Mäkinen 1989]; very poor substrates are elastin-orcein or hide powder azure [Mäkinen 1989]; No substrates are Ala-Ile-Phe-Ile-Ala-Ser (i.e. Streptococcus faecalis sex pheromone cAM373), aminoacyl-2-naphthylamides, Nalpha-benzoyl-DL-Arg 4-nitroanilide, phenylazobenzyloxycarbonyl-L-Pro-L-Leu-Gly-L-Pro-D-Arg, 2-furylacryloyl-L-Leu-Gly-L-Pro-L-Ala [Mäkinen 1989]; N-3-(2-Furyl)acryloyl-Gly-L-Leu amide + H2O -> ? (chromogenic substrate, cleavage site: Gly-Leu, poor substrate) [Mäkinen 1989]; neurotensin + H2O -> fragments of neurotensin (cleavage site: Tyr11-Ile12, poor substrate; product: peptides (Arg1-Gly9) and (Leu10-Met11) are the first occuring products) [Mäkinen 1989]; Phe-Leu-Val-Met-Phe-Leu-Ser-Gly + H2O -> Phe-Leu-Val-Met-Phe + Leu-Ser-Gly (i.e. cPDI, Streptococcus faecalis sex pheromone, poor substrate) [Mäkinen 1989]; Substance P + H2O -> Arg-Pro-Lys-Pro-Gln-Gln + Phe + Phe-Gly + Leu-Met-NH2 (i.e. Arg-Pro-Lys-Pro-Gln-Gln-Phe-Phe-Gly-Leu-Met-NH2) [Mäkinen 1989]; Substance P + H2O -> ? [Mäkinen 1989, Makinen 2004]; [Lys1]bradykinin + H2O -> ? [Mäkinen 1989]; angiotensin I + H2O -> ? [Makinen 2004]; angiotensin II + H2O -> ? (only cleaved at Tyr-Ile) [Makinen 2004]; Azocoll + H2O -> ? [Makinen 2004]; casein + H2O -> ? [Makinen 2004]; clots milk + H2O -> ? [Makinen 2004]; Hemoglobin + H2O -> ? [Makinen 2004]; human endothelin 1 + H2O -> ? [Makinen 2004]; insulin B chain + H2O -> ? (rapidly hydrolyzed at Phe24-Phe25, followed by the cleavage of the His5-Leu6 and other bonds) [Makinen 2004]; no cleavage of Pz-Pro-Leu-Gly-Pro-D-Arg and 2-FA-Leu-Gly-Pro-Ala [Makinen 2004]; pheromone related peptide + H2O -> ? [Makinen 2004]
Metals and ions in Enterococcus faecalis: NaBr (activation, 1-5 M, inhibits above) [Smith 1980]; Zinc (requirement, metalloendopeptidase) [Mäkinen 1989]; Zn2+ [Makinen 2004]
Inhibitors (-) in Enterococcus faecalis: 1,10-phenanthroline [Smith 1980]; diethylpyrocarbonate (partially reversed by hydroxylamine (not)) [Smith 1980, Mäkinen 1989]; EDTA (reversible by Co2+, Mn2+, Zn2+, Ca2+, Cu2+ or Mg2+ with decreasing order of efficiency, not by Cd2+, Ba2+, Ni2+ or Hg2+) [Smith 1980]; L-cysteine [Smith 1980]; no inhibition by DTNB, carbodiimide/glycine ethyl ester; no inhibition by iodoacetate; no inhibition by PMSF, phenylglyoxal; no inhibition by tosyl-Leu chloromethyl ketone, tosyl-Phe chloromethyl ketone, trasylol (i.e. bovine lung trypsin inhibitor) [Smith 1980]; NaBr (above 5 M, activates at 1-5 M) [Smith 1980]; p-chloromercuribenzoate (not) [Smith 1980]; 3,4,5,6-Tetrachloro-1,2-benzoquinone (i.e. o-chloranil, 0.003 mM, most potent inactivator) [Mäkinen 1989]; ethanol [Mäkinen 1989]; High MW factor of rat inflammatory exudate (strong, MW: 720000-750000) [Mäkinen 1989]; L-Leucine hydroxamate [Mäkinen 1989]; methanol (about 15% as effective as n-butanol) [Mäkinen 1989]; no inhibition by 2,3-butanedinone; no inhibition by PMSF, phenylglyoxal [Mäkinen 1989]; n-butanol [Mäkinen 1989]; N-ethoxycarbonyl-2-ethoxy-1,2-dihydroquinoline (5 mM) [Mäkinen 1989]; phosphoramidon (i.e. N-(alpha-L-rhamnopyranosyloxy-hydroxyphosphinyl)-L-Leu-L-Trp) [Mäkinen 1989]; Propanol [Mäkinen 1989]; Tetranitromethane (5 mM, pH-dependent) [Mäkinen 1989]; high molecular mass inflammatory factor [Makinen 2004]; metal chelator (inactivates) [Makinen 2004]; o-Chloranil (is a near-stoichiometric inhibitor of the enzyme) [Makinen 2004]
KM in Enterococcus faecalis: 5 mM for N-3-(2-furyl)acryloylglycyl-L-leucinamide [Smith 1980]; 0.02 mM for Substance P (scissile bond Phe7-Phe8) [Mäkinen 1989]; 0.049 mM for Substance P (scissile bond Gln6-Phe7) [Mäkinen 1989]; 0.0725 mM for Insulin B-chain (scissile bond Phe24-Phe25) [Mäkinen 1989]; 0.12 mM for Substance P (scissile bond Gly9-Leu10) [Mäkinen 1989]
Localisation in Enterococcus faecalis: extracellular [Smith 1980, Mäkinen 1989]; soluble [Smith 1980, Mäkinen 1989]
Source tissue in Enterococcus faecalis: culture filtrate [Smith 1980, Mäkinen 1989]
Subunits in Enterococcus faecalis: x * 30000, Streptococcus faecalis, SDS-PAGE [Smith 1980]; monomer (1 * 33000, Streptococcus faecalis, SDS-PAGE) [Mäkinen 1989]; monomer [Makinen 2004]
Molecular weight in Enterococcus faecalis: 30000 Da (x * 30000, Streptococcus faecalis, SDS-PAGE) [Smith 1980]; amino acid composition shows similarity to Staphylococcus aureus metalloendopeptidase [Mäkinen 1989]; 29500 Da (Streptococcus faecalis, FPLC gel filtration) [Mäkinen 1989]; 32000 Da (Streptococcus faecalis, gel filtration) [Mäkinen 1989]; 33000 Da (1 * 33000, Streptococcus faecalis, SDS-PAGE) [Mäkinen 1989]; 31500 Da [Makinen 2004]
pH optimum in Enterococcus faecalis: pI: 5 [Smith 1980]; 6.5 (N-3-(2-furyl)acryloyl-Gly-L-Leu amide as substrate) [Smith 1980]; pI: 4.6 [Mäkinen 1989]; 6-8 (broad, azocoll as substrate) [Mäkinen 1989]; 7.2 (cleavage of Ser3-Leu4 in pheromone cAD1) [Mäkinen 1989]
pH range in Enterococcus faecalis: 5-7.5 (about half-maximal activity at pH 5 and 7.5, N-3-(2-furyl)acryloyl-Gly-L-Leu amide as substrate) [Smith 1980]; 6-8 (with azocoll as substrate) [Makinen 2004]; 7-7.2 (with shorter peptides as substrates) [Makinen 2004]
Temperature optimum in Enterococcus faecalis: 25 °C (spectrophotometric assay at) [Smith 1980]; 37 °C (assay at) [Smith 1980, Mäkinen 1989]
pH stability in Enterococcus faecalis: 5.6 (above, 17 h stable in 50 mM 2-[N-morpholino]ethanesulfonic acid buffer) [Mäkinen 1989]
Thermal stability in Enterococcus faecalis: Ca2+ reduces thermal stability [Smith 1980]; 55 °C (rapid inactivation above) [Smith 1980]
Stability in Enterococcus faecalis: Rapid autolysis, Zn2+ as protease inhibitor protects, Ca2+ does not stabilize [Smith 1980]
Storage in Enterococcus faecalis: At very low temperatures stored in the presence of Zn2+ as protease inhibitor to prevent autolysis of purified enzyme [Smith 1980]
Purification in Enterococcus faecalis: affinity chromatography [Smith 1980]
Application in Enterococcus faecalis: medicine (coccolysin is a virulence factor) [Makinen 2004]
Names used in Enterococcus faecalis: metalloendopeptidase II [Makinen 2004]; microbial proteinase [Makinen 2004]; streptococcal gelatinase [Makinen 2004]
Organism in Enterococcus faecalis: no activity in [Domann 2007]

Protein in Streptococcus thermophilus: studied in [Desmazeaud 1974]; prtS (Q9F8Q4) (CNRZ 385) [Fernandez-Espla 2000]
Natural substrates and products in Streptococcus thermophilus: beta-casein + H2O -> ? [Fernandez-Espla 2000]; casein + H2O -> ? [Fernandez-Espla 2000]
Substrates and products in Streptococcus thermophilus: Glucagon + H2O -> ? [Desmazeaud 1974]; Insulin B-chain + H2O -> ? [Desmazeaud 1974]; 3-methoxysuccinyl-Arg-Pro-Tyr-p-nitroanilide + H2O -> ? [Fernandez-Espla 2000]; acetyl-Ala-Ala-Pro-Phe-p-nitroanilide + H2O -> ? [Fernandez-Espla 2000]; Bz-Phe-Val-Arg-p-nitroanilide, NZbz-Gly-Pro-Arg-p-nitroanilide, and Z-Phe-Arg-p-nitroanilide are no substrates [Fernandez-Espla 2000]; succinyl-Ala-Glu-Pro-Phe-p-nitroanilide + H2O -> ? [Fernandez-Espla 2000]; succinyl-Val-Pro-Phe-p-nitroanilide + H2O -> ? [Fernandez-Espla 2000]
Metals and ions in Streptococcus thermophilus: Ca2+ (highly activated by Ca2+ ions) [Fernandez-Espla 2000]
Inhibitors (-) in Streptococcus thermophilus: 1,10-phenanthroline [Desmazeaud 1974]; EDTA [Desmazeaud 1974]; diisopropyl fluorophosphate; no inhibition by iodoacetate [Desmazeaud 1974]; p-chloromercuribenzoate [Desmazeaud 1974]; chymostatin (75% inhibition) [Fernandez-Espla 2000]; EDTA (30% inhibition) [Fernandez-Espla 2000]; iodoacetic acid (83% inhibition) [Fernandez-Espla 2000]; no inhibition with bestatin or E64 [Fernandez-Espla 2000]; phenylmethylsulfonyl fluoride (strongly inhibited, 100% inhibition) [Fernandez-Espla 2000]
Molecular weight in Streptococcus thermophilus: 39000 Da (Steptococcus thermophilus, gel filtration) [Desmazeaud 1974]; 153000 Da (purified enzyme) [Fernandez-Espla 2000]; 169000 Da (deduced from nucleotide sequence of prtS) [Fernandez-Espla 2000]
pH optimum in Streptococcus thermophilus: 6.5 [Desmazeaud 1974]; 7.5 [Fernandez-Espla 2000]
pH range in Streptococcus thermophilus: 5.5-8.5 (about 70% activity remaining at pH 7.0 and pH 8.0) [Fernandez-Espla 2000]
Temperature optimum in Streptococcus thermophilus: 40 °C [Desmazeaud 1974]; 37 °C [Fernandez-Espla 2000]
Cloning in Streptococcus thermophilus: prtS gene sequenced by performing PCR [Fernandez-Espla 2000]
Application in Streptococcus thermophilus: nutrition (wide utilization in the production of dairy products like yoghurt, hard cooked cheese, and soft cheese) [Fernandez-Espla 2000]
Names used in Streptococcus thermophilus: cell envelope protein [Fernandez-Espla 2000]; cell wall-anchored proteinase [Fernandez-Espla 2000]; CEP [Fernandez-Espla 2000]; PrtS [Fernandez-Espla 2000]

Protein in Enterobacter faecalis: OG1-10 [Mäkinen 1994]
Natural substrates and products in Enterobacter faecalis: Endothelin 1 + H2O -> ? (presumably involved in initiation and propagation of Enterobacter faecalis associated inflammations, destroys biological activity of endothelin 1) [Mäkinen 1994]
Substrates and products in Enterobacter faecalis: Azocoll + H2O -> ? (general protease substrate) [Mäkinen 1994]; Big endothelin-1 + H2O -> ? (human, cleavage sites: Ser5-Leu6 and His16-Leu17) [Mäkinen 1994]; Big endothelin-1 fragment(22-38) + H2O -> Hydrolyzed fragment of big endothelin fragment (product: peptides (Val22-Val28) and (Val29-Gly32) and (Leu33-Ser38)) [Mäkinen 1994]; Human endothelin-1 + H2O -> ? (primary cleavage at Ser5-Leu6, subsequent hydrolysis of His16-Leu17, degradation resembles processing by thermolysin, identification of products) [Mäkinen 1994]
Localisation in Enterobacter faecalis: extracellular [Mäkinen 1994]; soluble [Mäkinen 1994]
Temperature optimum in Enterobacter faecalis: 30 °C (assay at) [Mäkinen 1994]

Protein in Enterobacter faecalis OG1-10: OG1-10 [Mäkinen 1994]
Natural substrates and products in Enterobacter faecalis OG1-10: Endothelin 1 + H2O -> ? (presumably involved in initiation and propagation of Enterobacter faecalis associated inflammations, destroys biological activity of endothelin 1) [Mäkinen 1994]
Substrates and products in Enterobacter faecalis OG1-10: Azocoll + H2O -> ? (general protease substrate) [Mäkinen 1994]; Big endothelin-1 + H2O -> ? (human, cleavage sites: Ser5-Leu6 and His16-Leu17) [Mäkinen 1994]; Big endothelin-1 fragment(22-38) + H2O -> Hydrolyzed fragment of big endothelin fragment (product: peptides (Val22-Val28) and (Val29-Gly32) and (Leu33-Ser38)) [Mäkinen 1994]; Human endothelin-1 + H2O -> ? (primary cleavage at Ser5-Leu6, subsequent hydrolysis of His16-Leu17, degradation resembles processing by thermolysin, identification of products) [Mäkinen 1994]

Protein in Streptococcus thermophilus CNRZ 385: prtS (Q9F8Q4) (CNRZ 385) [Fernandez-Espla 2000]
Natural substrates and products in Streptococcus thermophilus CNRZ 385: beta-casein + H2O -> ? [Fernandez-Espla 2000]; casein + H2O -> ? [Fernandez-Espla 2000]
Substrates and products in Streptococcus thermophilus CNRZ 385: 3-methoxysuccinyl-Arg-Pro-Tyr-p-nitroanilide + H2O -> ? [Fernandez-Espla 2000]; acetyl-Ala-Ala-Pro-Phe-p-nitroanilide + H2O -> ? [Fernandez-Espla 2000]; Bz-Phe-Val-Arg-p-nitroanilide, NZbz-Gly-Pro-Arg-p-nitroanilide, and Z-Phe-Arg-p-nitroanilide are no substrates [Fernandez-Espla 2000]

Organism in unnamed organism: no activity in Enterococcus faecalis Symbioflor 1 [Domann 2007]

References:
[Smith 1980] Smith, R.A.G.; Green, J.; Kopper, P.H. The purification and properties of a fibrinolytic neutral metalloendopeptidase from Streptococcus faecalis (1980), Arch. Biochem. Biophys., 202, 629-638.
[Mäkinen 1989] Mäkinen, P.L.; Clewell, D.B.; An, F.; Mäkinen, K.K. Purification and substrate specificity of a strongly hydrophobic extracellular metalloendopeptidase (gelatinase) from Streptococcus faecalis (strain 0G1-10) (1989), J. Biol. Chem., 264, 3325-3334.
[Mäkinen 1994] Mäkinen, P.L.; Mäkinen, K.K. The Enterococcus faecalis extracellular metalloendopeptidase (EC 3.4.24.30; coccolysin) inactivates human endothelin at bonds involving hydrophobic amino acid residues (1994), Biochem. Biophys. Res. Commun., 200, 981-985.
[Desmazeaud 1974] Desmazeaud, M.J. General properties and specificity of action of a neutral intracellular endopeptidase from Streptococcus thermophilus (1974), Biochimie, 56, 1173-1181.
[Fernandez-Espla 2000] Fernandez-Espla, M.D.; Garault, P.; Monnet, V.; Rul, F. Streptococcus thermophilus cell wall-anchored proteinase: release, purification, and biochemical and genetic characterization (2000), Appl. Environ. Microbiol., 66, 4772-4778.
[Makinen 2004] Makinen, K.K.; Makinen, P. Coccolysin (2004), Handbook of Proteolytic Enzymes(Barrett,A. J. ,Rawlings,N. D. ,Woessner,J. F. ,Eds. )Academic Press, 1, 396-398.
[Domann 2007] Domann, E.; Hain, T.; Ghai, R.; Billion, A.; Kuenne, C.; Zimmermann, K.; Chakraborty, T. Comparative genomic analysis for the presence of potential enterococcal virulence factors in the probiotic Enterococcus faecalis strain Symbioflor 1 (2007), Int. J. Med. Microbiol., 297, 533-539.